MNXR96336: Biotin transport via sodium symport

Reaction: H(+) (MNXM1) [side 1] + 2 Na(+) (MNXM27) [side 1] + biotin (MNXM304) [side 1] + ADP (MNXM40333) [side 1] + phosphate (MNXM9) [side 1] = 2 Na(+) (MNXM27) [side 2] + biotin (MNXM304) [side 2] + ATP (MNXM3) [side 1] + H2O (WATER) [side 1]
Mass and charge balanced. Transport between compartments.
Compounds:
- H(+) (MNXM1; mnx:PROTON), H, charge 1, SMILES [H+]
- Na(+) (MNXM27; chebi:29101), Na, charge 1, SMILES [Na+]
- biotin (MNXM304; chebi:57586), C10H15N2O3S, charge -1, SMILES O=C([O-])CCCC[C@@H]1SC[C@@H]2NC(=O)N[C@@H]21
- ADP (MNXM40333; chebi:456216), C10H12N5O10P2, charge -3, SMILES NC1=NC=NC2=C1N=CN2[C@@H]1O[C@H](COP(=O)([O-])OP(=O)([O-])[O-])[C@@H](O)[C@H]1O
- phosphate (MNXM9; chebi:43474), HO4P, charge -2, SMILES [H]OP(=O)([O-])[O-]
- ATP (MNXM3; chebi:30616), C10H12N5O13P3, charge -4, SMILES NC1=NC=NC2=C1N=CN2[C@@H]1O[C@H](COP(=O)([O-])OP(=O)([O-])OP(=O)([O-])[O-])[C@@H](O)[C@H]1O
- H2O (WATER; mnx:WATER), H2O, charge 0, SMILES [H]O[H]

The same reaction in each source database:
- BiGG BTNt3i (Biotin transport via sodium symport): ADP C10H12N5O10P2 [cytosol] + Biotin [cytosol] + H+ [cytosol] + 2 Sodium [cytosol] + Phosphate [cytosol] = ATP C10H12N5O13P3 [cytosol] + H2O H2O [cytosol] + Biotin [extracellular] + 2 Sodium [extracellular]
- VMH BTNt3ile: Water [cytosol] + ATP [cytosol] + 2 Sodium [extracellular] + Biotin [extracellular] => h [cytosol] + ADP [cytosol] + hydrogenphosphate [cytosol] + 2 Sodium [cytosol] + Biotin [cytosol]
